An enzyme

Reaction
- Hydrolysis of terminal, non-reducing beta-D-glucosyl residues with release of beta-D-glucose

Reactions in KEGG
- Prunasin + D-Glucose <=> Amygdalin + H2O (R02985)
- Prunasin + H2O <=> Mandelonitrile + D-Glucose (R02558)
- Cellobiose + H2O <=> 2 beta-D-Glucose (R00026)
- Cellobiose + H2O <=> 2 D-Glucose (R00306)
- Cellodextrin + (n-2) H2O <=> (n-2) D-Glucose + Cellobiose (R02887)
- beta-D-Glucoside + H2O <=> D-Glucose + ROH (R03527)
- Cyanoglycoside + H2O <=> Cyanohydrin + D-Glucose (R04949)
- cis-beta-D-Glucosyl-2-hydroxycinnamate + H2O <=> cis-2-Hydroxycinnamate + D-Glucose (R04998)
- 1,4-beta-D-Glucan(n+1) + H2O <=> 1,4-beta-D-Glucan(n) + beta-D-Glucose (R06077)
- Cellobiose + H2O <=> 2 beta-D-Glucose (R06092)
- Dhurrin + H2O <=> (S)-4-Hydroxymandelonitrile + beta-D-Glucose (R10035)
- Lotaustralin + H2O <=> (2R)-2-Hydroxy-2-methylbutanenitrile + beta-D-Glucose (R10039)
- Linamarin + H2O <=> Acetone cyanohydrin + beta-D-Glucose (R10040)
- Daidzin + H2O <=> Daidzein + beta-D-Glucose (R13051)
- Genistin + H2O <=> Genistein + beta-D-Glucose (R13052)
- Isoquercitrin + H2O <=> Quercetin + beta-D-Glucose (R13065)
- Naringenin 7-O-beta-D-glucoside + H2O <=> Naringenin + beta-D-Glucose (R13081)

Pathways
- Cyanoamino acid metabolism (map00460)
- Starch and sucrose metabolism (map00500)
- Degradation of flavonoids (map00946)
- Biosynthesis of various plant secondary metabolites (map00999)
- Metabolic pathways (map01100)
- Biosynthesis of secondary metabolites (map01110)

Name of this enzyme: beta-glucosidase
EC 3.2.1.21
Class: Hydrolases > Glycosylases > Glycosidases, i.e. enzymes that hydrolyse O- and S-glycosyl compounds
Systematic name: beta-D-glucoside glucohydrolase
Also called: gentiobiase; cellobiase; emulsin; elaterase; aryl-beta-glucosidase; beta-D-glucosidase; beta-glucoside glucohydrolase; arbutinase; amygdalinase; p-nitrophenyl beta-glucosidase; primeverosidase; amygdalase; linamarase; salicilinase; beta-1,6-glucosidase

Comment
- Wide specificity for beta-D-glucosides. Some examples also hydrolyse one or more of the following: beta-D-galactosides, alpha-L-arabinosides, beta-D-xylosides, beta-D-fucosides.

Orthologs
- beta-glucosidase (K01188): Arabidopsis BGLU11, BGLU40, BGLU1, BGLU4, BGLU5, BGLU6, BGLU21, BGLU22, ATA27, BGLU14, BGLU33, BGLU15, BGLU28, BGLU29, BGLU17, PEN2, BGLU25, PYK10, BGLU19, AT3G47050, BGLU27, BGLU16, DIN2, BGLU7, BGLU8, BGLU3, BGLU9, BGLU10, BGLU2, BGLU31, BGLU32, BGLU24, BGLU42, BGLU12, BGLU13, BGLU41
- beta-glucosidase (bglX, K05349): Arabidopsis AT3G47000, AT3G47010, AT3G47040, AT5G04885, AT5G20940, AT5G20950; E. coli bglX
- beta-glucosidase (bglB, K05350): human GBA3; Arabidopsis BGLU45, BGLU46, BGLU43, BGLU44, BGLU47

History
- EC 3.2.1.21 created 1961

References
- Chinchetru MA et al. Purification and characterization of a broad specificity beta-glucosidase from sheep liver. Int J Biochem 21:469-76 (1989) PMID:2503402
- CONCHIE J. Beta-Glucosidase from rumen liquor; preparation, assay and kinetics of action. Biochem J 58:552-60 (1954) PMID:13230003
- DAHLQVIST A. Pig intestinal beta-glucosidase activities. I. Relation to beta-galactosidase (lactase). Biochim Biophys Acta 50:55-61 (1961) PMID:13719334
- HEYWORTH R and WALKER PG. Almond-emulsin beta-D-glucosidase and beta-D-galactosidase. Biochem J 83:331-5 (1962) PMID:13907157
- Larner J. Other glucosidases. In: Boyer PD, Lardy H, Myrback K (eds). The Enzymes. 2nd ed. Vol. 4. New York: Academic Press; 1960. p. 369-378.
- Sano K et al. Purification and properties of a beta-1,6-clucosidase from Flavobacterium. Biochim Biophys Acta 377:410-20 (1975) PMID:235305
